C4a-C8x:O4a+*-*+N4y:N1b-N5x; N1b-N4y:*-C8x:C1y+C8y-C1y+C8y; N1b-N5x:*-*:C4a+C8y-C8x+C8y; O1c-O2c:*-P1b:P1b-P1b
KEGG reaction class RC01790 (atom-type changes at the reaction centre, the different atoms and the matched atoms)

## Substrate-product pairs
GTP / 2-Amino-5-formylamino-6-(5-phospho-D-ribosylamino)pyrimidin-4(3H)-one

## Reactions
GTP + 3 H2O <=> 2-Amino-5-formylamino-6-(5-phospho-D-ribosylamino)pyrimidin-4(3H)-one + 2 Orthophosphate (R07306)

## Pathways
Riboflavin metabolism (rn00740)
Metabolic pathways (rn01100)

## Orthologs
GTP cyclohydrolase IIa [EC:3.5.4.29] (K08096)
